Nitroxyl (cpd34984) in ModelSEED biochemistry

formula HNO, charge 0, mass 31.014; SMILES N=O; InChIKey ODUCDPQEXGNKDN-UHFFFAOYSA-N

Synonyms: azanone; mononitroxyl; nitronous oxide; nitrosyl hydride; oxidanimine; oxyamine

MetaCyc CPD-14557; ChEBI 84879

Formed in:
- Hydroxylamine + 2 Cytochromes-C-Oxidized <=> 2 H+ + 2 Cytochromes-C-Reduced + Nitroxyl (rxn43787)
- Hydroxylamine + 2 Fe(III)-[cytochrome c] <=> 2 H+ + Nitroxyl + 2 Fe(II)-[cytochrome c] (rxn52010)
Consumed in:
- 2 Nitroxyl => H2O + Nitrous oxide (rxn41272)
- O2 + 2 H+ + 2 Cytochromes-C-Reduced + Nitroxyl <=> H2O + Nitrite + 2 Cytochromes-C-Oxidized (rxn41744)
- O2 + H+ + Nitroxyl + 2 Fe(II)-[cytochrome c] <=> H2O + Nitrite + 2 Fe(III)-[cytochrome c] (rxn52011)